GINsim logical model, repository saran-pankaew/autophagy: Atg_stress_v10 (part 1 of 2)


Species
- Apoptosis: levels 0-1. Ok
- Proliferation: levels 0-1
- O_stress: levels 0-1; fixed
- Growth_factor: levels 0-1; fixed
- TNF_receptor and trail receptor: symbol TNF_R_or_DR; levels 0-1; fixed
- AA_Starvation: levels 0-1; fixed
- Nrf2: symbol NFE2L2; levels 0-1. NFE2L2   Keap1 [1,max] ; negative Fact : Direct interaction between Nrf2 and Keap1. Interaction leads to ubiquitination and degradation of Nrf2. Organism : N/A Personnal comment : A lot of diverse experimental data comfirm this interaction. Confidence : 9.9/10  GSK-3 [1,max] ; negative β-TrCP [1,max] ; negative SCF_C [1,max] ; negative Fact : Nrf2 est phosphorilé par GSK-3, ce qui permet sa dégradation par le complexe B-TrCP+SCF_E3. Tout cela indépendament de Keap1. Organism : HEK293 Confidence : 8/10  "SCF/{beta}-TrCP promotes glycogen synthase kinase 3-dependent degradation of the Nrf2 trans
- Keap1: symbol KEAP1; levels 0-1. KEAP1   p21 [1,max] ; negative Fact : p21 interact with Nrf2 DLG domain, partially disrupting its association with Keap1, hence preventing the ubiquitination of Nrf2 and upregulating it. Confidence : 8/10  "Direct interaction between Nrf2 and p21(Cip1_WAF1) upregulates the Nrf2-mediated antioxidant response" "PGAM5 tethers a ternary complex containing Keap1 and Nrf2 to mitochondria." PMID : 18387606  p62 [1,max] ; negative Fact : p62 interact with Keap1 through its KIR motif. This interaction competitively disrupt the Keap1/Nrf2 interaction. Increase in p62 leads to stabilization of Nrf2. Conf
- GSK-3: symbol GSK3A; levels 0-1. GSK3A   Akt [1,max] ; negative S6K [1,max] ; negative "The PTEN-PI3K pathway: of feedbacks and cross-talks" PMID : 18794886
- Nqo1: symbol NQO1; levels 0-1. NQO1   Nrf2 [1,max] ; positive Fact : KO/rescue successif de la cascade p62/Keap1/Nrf2/Nqo1/P53 avec des siRNA et des expressions ectopic. Il y a bien un ARE dans le promoter de Nqo1. Nrf2 augmente l'expression de Nqo1. Organism : HCT116 Confidence : 7.5/10 "Persistent expression of Nqo1 by p62-mediated Nrf2 activation facilitates p53-dependent mitotic catastrophe" PMID : 21821009
- LKB1: symbol STK11; levels 0-1. STK11  Fact : LKB1 is phosphorilated by ATM during ROS (H2O2) exposure.  Organism : HEK293; MEF Confidence : 7.5 "ATM signals to TSC2 in the cytoplasm to regulate mTORC1 in response to ROS" PMID: 20160076
- p38_alpha: symbol AHSA1; levels 0-1. AHSA1   LKB1 [1,max] ; positive Fact : p38 is phosphorilated (activated) in a LKB1 dependent manner when cells are subject to H2O2 stress. This activation is suspected to be mediated by MAP3Ks. Organism : MEF; HeLa Confidence : 7/10 "LKB1 reduces ROS-mediated cell damage via activation of p38" PMID : 25263448
- ATM: levels 0-1. ATM  ROS_high [1,max] ; positive Fact : the ATM-dependant repression of mTOR_C1 is activated in a dose-depdant manner by ROS Organism : HEK293; MEF Confidence : 7.5 "ATM signals to TSC2 in the cytoplasm to regulate mTORC1 in response to ROS" PMID: 20160076
- Ulk_Complexe: symbol Ulk_C; levels 0-1. Atg13 [1,max] ; positive "Autophagy, mitochondria and oxidative stress: cross-talk and redox signalling" PMID : 22187934  FIP200 [1,max] ; positive "Self-consumption: the interplay of autophagy and apoptosis" PMID : 24401948  Ulk1 [1,max] ; positive "Autophagy, mitochondria and oxidative stress: cross-talk and redox signalling" PMID : 22187934
- p21_CDKN1A_waf1: symbol p21; levels 0-1. CDKN1A   p53 [1,max] ; positive Fact : p21 is upregulated by p53 Organism : N/A Confidence : 9.9/10 "p53-Dependent and independent expression of p21 during cell growth, differentiation, and DNA damage" PMID : 7774811  FOXO [1,max] ; positive Fact : Forkhead binding element in p21 promoter, closely matching the FOXO subfamily binding site. Mutation in this site cancel the response to TGFB of this promoter. FOXO bind to the promoter after TGFB stimulation. Increase of p21 after TGFB stimulation is dependent of the binding of FOXO on its promoter. Organism : Hacat; DU145; PC3; U87MG; human primar
- p53_nuclear: symbol TP53_nuc; levels 0-1. TP53   Nqo1 [1,max] ; positive Fact : KO/rescue successif de la cascade p62/Keap1/Nrf2/Nqo1/P53 avec des siRNA et des expressions ectopic. Il y a bien un ARE dans le promoter de Nqo1. Nrf2 augmente l'expression de Nqo1. Organism HCT116 Personnal comment : Paper speaks of increased stabilisation and action of p53, so no actual indication of the compartiment of p53. Confidence : 7.5/10 "Persistent expression of Nqo1 by p62-mediated Nrf2 activation facilitates p53-dependent mitotic catastrophe" PMID : 21821009  Mdm2 [1,max] ; negative Fact : Ubiquitinilation of p53 by Mdm2 "p53 and autophagy in c
- FOXO: levels 0-1. FOXO*  Akt [1,max] ; negative Fact : Akt phosphorilate FOXO, Preventing it from entering the nucleus (FOXO is a transcription factor). Organism : CCL39 Personnal comment : Fact backed up by numerous other publications. Confidence : 9/10 "Akt promotes cell survival by phosphorylating and inhibiting a Forkhead transcription factor" PMID : 15084259  TGFB [1,max] ; positive Fact : FOXO bind to the promoter of p21 after TGFB stimulation. the TGFB activation of FOXO is indirect and would actually be mediated by Smad3 and Smad4. Organism : Hacat; DU145; PC3; U87MG; human primary keratinocytes confide
- mTor_C1: symbol MTOR; levels 0-1. Starvation [1,max] ; negative  "Autophagy, mitochondria and oxidative stress: cross-talk and redox signalling"  Raptor [1,max] ; negative Fact : Phosphorilation of raptor by AMPK is necessary for the inhibition of mTOR kinase activity. Phosphorilated raptor coprecipitate with mTOR. Organism : HEK293, C2C12 Confidence : 8/10 "AMPK phosphorylation of raptor mediates a metabolic checkpoint" PMID : 18439900  RagD [1,max] ; positive Fact : The Rag proteins are likely to be activators of mTORC1. However, it seems that RagC is actually the key player, and interacts with raptor. Organism : HEK293 Pers
- Atg13: symbol ATG13; levels 0-1. ATG13   mTor_C [1,max] ; negative Fact : inhibiting phosphorilation of ATG13 "Autophagy, mitochondria and oxidative stress: cross-talk and redox signalling" PMID : 22187934 "Autophagy regulation by nutrient signaling" PMID: 24343578
- FIP200: symbol RB1CC1; levels 0-1. RB1CC1   p53_cyto [1,max] ; negative Fact : TP53 interacts with RB1CC1.  "Self-consumption: the interplay of autophagy and apoptosis" PMID : 24401948 "p53 inhibits autophagy by interacting with the human ortholog of yeast Atg17, RB1CC1/FIP200" PMID: 21775823
- p53_cyto: symbol TP53_cyto; levels 0-1. TP53  Mdm2 [1,max] ; negative Fact : Mdm2 permet l'ubiquitination de p53.  Organism : Mouse macrophages Personnal comment : L'inhibition de mdm2 entraine ainsi une augmentation de la forme cytosolique de p53 mais pas forcement de sa forme nucléaire. Confidence : 8.5/10 "Transcription factor Nrf2 maintains the basal expression of Mdm2: An implicationof the regulation of p53 signaling by Nrf2" PMID : 21211512 "p53 and autophagy in cancer: Guardian of the genome meets guardian of the proteome" PMID : 21112207  Nqo1 [1,max] ; positive Fact : Paper speaks of increased stabilisation and action of p5
- Ulk1: symbol ULK1; levels 0-1. ULK1   AMPK [1,max] ; positive "Autophagy, mitochondria and oxidative stress: cross-talk and redox signalling" PMID : 22187934  mTor_C [1,max] ; negative fact : inhibiting phosphorilation (ser757) "Role of AMPK-mTOR-Ulk1/2 in the Regulation of Autophagy: Cross Talk, Shortcuts, and Feedbacks" PMID : 22025673 "Autophagy regulation by nutrient signaling" PMID: 24343578  TRAF6 [1,max] ; positive Fact : The ubiquitinilation by TRAF6 on Lys63 increas the stability and activity of Ulk1. It also facilitate its self association Organism : HEK29; MEF Confidence : 8/10 "mTOR inhibits autophagy by control
- AMPK: symbol PRKA; levels 0-1. [CORRECTED 2026-09: Growth_factor clause sign inverted to !Growth_factor - the model's own citation (PMID 21613612, "Serum starvation: caveat emptor") describes AMPK activation under serum STARVATION, i.e. absence of growth factor, not its presence.] PRKA*  ATP_low [1,max] ; positive Fact : 2DG (respiratory chain uncoupling chemical) treatment induce the phosphorilation of AMPK, hence an increase of its activity. Organism : HEK293; C2C12 Personnal comment : The energy sensing role of AMPK is well documented and an broadly accepted fact. Confidence : 9/10 "TSC2 mediates cellular energy response
- PERK: symbol EIF2AK3; levels 0-1. [CORRECTED 2026-09: removed the unconditional MYC branch (unsourced - no PMID, unlike the ER_stress clause which has 3) - it made growth-factor-only conditions deterministically apoptotic via unconditional PERK/CHOP activation.] EIF2AK3   ER_stress [1,max] ; positive Fact : Er_stress activate EIF2AK3(PERK) "Calcium homeostasis and ER stress in control of autophagy in cancer cells" PMID: 25821797 "Nrf2-Keap1 defines a physiologically important stress response mechanism" PMID : 15519281 "Mechanisms of ER Stress-Mediated Mitochondrial Membrane Permeabilization" PMID: 20169117  cMyc [1,max] ; posi
- Raptor: symbol RPTOR; levels 0-1. RPTOR   AMPK [1,max] ; positive Fact : Raptor present an AMPK specific phosphorilation site. Activation of AMPK induce phosphorilation (activation) of raptor in-vivo. Organism : HEK293, C2C12 Confidence : 8/10 "AMPK phosphorylation of raptor mediates a metabolic checkpoint" PMID : 18439900  Ulk1 [1,max] ; negative "Role of AMPK-mTOR-Ulk1/2 in the Regulation of Autophagy: Cross Talk, Shortcuts, and Feedbacks" PMID : 22025673  RagA-B [1,max] ; positive Fact : RagA and B proteins, when bound with GTP, interact with raptor, hence recruting the mTor-Raptor complexe to the lysosome (Rag proteins are
- TSC2_C: symbol TSC2; levels 0-1. TSC2 /TSC1  AMPK [1,max] ; positive Fact : 2DG treatment (see AMPK node) induce TSC2 phosphorilation, but not when AMPK is knockdown. Also, TSC2 possesses AMPK phosphorilation sites. Personnal comment : Knock downs performed with siRNA. Confidence : 7/10 "TSC2 mediates cellular energy response to control cell growth and survival" PMID : 14651849  Akt [1,max] ; negative "The PTEN–PI3K pathway of feedbacks and cross-talks" PMID : 18794886  p53_nuc [1,max] ; positive Fact : TSC2 transcription upregulated by p53 "Regulation of autophagy by stress-responsive transcription factors" PMID : 23726895
- AMBRA1: levels 0-1. AMBRA1   Ulk1 [1,max] ; positive Fact : Phosphorilation by ULK1 detach AMBRA1 from its cytosqueleton docking site, hence recruiting it to the "Exocyst".  Organism : HEK293; MEF Confidence  : 7/10  mTor_C1 [1,max] ; negative Fact : inactivating phosphorilation by mTor_C1 on Ser52 Organism : HEK293; MEF Confidence  : 8/10 "mTOR inhibits autophagy by controlling ULK1 ubiquitylation, self-association and function through AMBRA1 and TRAF6" PMID : 23524951 "mTOR, AMBRA1, and autophagy : An intricate relationship" PMID : 23907135 "Role of AMPK-mTOR-Ulk1/2 in the Regulation of Autophagy: Cross Talk, S
- Mdm2: symbol MDM2; levels 0-1. MDM2  Nrf2 [1,max] ; positive Fact : Mdm2 possède un element ARE dans son premier intron. Son expression et son activité BASALE seulement sont corrélées avec l'expression de Nrf2. Organism : Mouse macrophages Confidence : 7.5/10 "Transcription factor Nrf2 maintains the basal expression of Mdm2: An implicationof the regulation of p53 signaling by Nrf2" PMID : 21211512  Akt [1,max] ; negative "The PTEN-PI3K pathway: of feedbacks and cross-talks" PMID : 18794886  p53_nuc [1,max] ; positive Fact : p53 is a transcription factor of Mdm2 "p53 and autophagy in cancer: Guardian of the genome meets guar
- Bcl2_BECN1_complexe: symbol BCL2_BECN1_C; levels 0-1. BCL2   p62 [1,max] ; negative Fact : p62 co-ip avec Bcl-2, l'expression protéique de LC3-II est corrélé avec elle de p62 Personnal comment : SiRNA knock downs et Co-ip non croisé (antiBcl-2 only) sur Hela et HEK293. Les knock down sont tout ou rien, on aurait aimé voir un gradient (Surtout que leur SiRNA semble totalement anhihiler l'expression de leur coble, ce qui est bizar pour du siRNA). Confidence : 4/10 "Bcl-2-dependent upregulation of autophagy by sequestosome 1/p62 in vitro" PMID : 23564079   Noxa [1,max] ; negative Bax [1,max] ; negative Puma [1,max] ; negative Fact : These factors co
- Beclin1: symbol BECN1; levels 0-1. BECN1   BCL2_C [1,max] ; negative "Self-consumption: the interplay of autophagy and apoptosis" PMID : 24401948  Ulk_C [1,max] ; positive Fact : Ulk-1 (and Ulk-2) phosphorilate Beclin-1 in amino-acid starvation conditions. This phosphorilation is critical for the production of PI3P by the Beclin-1_VPS34_Atg14L/UVRAG complexes at the forming phagophore. This phosphorilation only affect Beclin-1_VSP34_Atg14L/UVRAG complexes, but not Beclin-1_VPS34 complexes. Organism : Mouse Embrionic Fibroblast; C. Elegans Confidence : 8/10 "ULK1 induces autophagy by phosphorylating Beclin-1 and activating VPS34
- Akt: symbol AKT1; levels 0-1. AKT*  PIK3CA [1,max] ; positive PPP2RA [1,max] ; negative MTOR_C2 [1,max] ; positive "The PTEN–PI3K pathway of feedbacks and cross-talks" PMID : 18794886
- PI3K_C1: symbol PIK3CA; levels 0-1. PIK3CA   PTEN [1,max] ; negative PDGFRA-B [1,max] ; positive IRS1 [1,max] ; positive "The PTEN–PI3K pathway of feedbacks and cross-talks" PMID : 18794886  IKBKB [1,max] ; negative Fact : Direct inhibitory phosphorilation of the PIK3R1 subunit "Regulation of autophagy by stress-responsive transcription factors" PMID : 23726895  RAS [1,max] ; positive GAB [1,max] ; positive RTK [1,max] ; positive Fact : PI3K can be activated either by direct binding to activated RTK, binding to GAP, or by activated RAS. "RAS Interaction with PI3K: More Than Just Another Effector Pathway" PMID : 21779497
- RagA_and_B: symbol RRAGA; levels 0-1. RRAGA   AA_Starvation [1,max] ; positive AA [1,max] ; negative Fact : RagA and B proteins, when bound with GTP, interact with raptor, hence recruting the mTor-Raptor complexe to the lysosome (Rag proteins are bound to the lysosome), where mTor is activated (by Rheb). Rag are GTPases, so when they bound GTP, they lyse it to GDP then dissociate from it. It is uspected that Sestrins regulate the activation of mTor through RagA and B proteins because they prevent the dissociation of GDP from RagA and B, hence decreasing the Rag-GTP/Rag-GDP ratio (hence eventually inhibiting mTor_C1). The activity
- Atg14L: symbol ATG14; levels 0-1. ATG14  Beclin1 [1,max] ; positive Fact : Atg14L Must be in complexe with Beclin1 and VSP34 to recruit Beclin at the forming phagophore, hence allowing it to be phosphorilated by the Ulk complexe. Organism : Mouse Embrionic Fibroblast; C. Elegans Confidence : 8/10 "ULK1 induces autophagy by phosphorylating Beclin-1 and activating VPS34 lipid kinase" PMID : 23685627  FOXO [1,max] ; positive Fact : Transcription activation of ATG14 by FOXO1 "Regulation of autophagy by stress-responsive transcription factors" PMID : 23726895
- VPS34: symbol PIK3C3; levels 0-1. PIK3C3   Atg14L [1,max] ; positive Beclin1 [1,max] ; positive Fact : VPS34 produces PI3P specifically for the elongation of the autophagosome when in complexe with activated Beclin-1 and Atg14L Organism : Mouse Embrionic Fibroblast; C. Elegans Confidence : 8/10 "ULK1 induces autophagy by phosphorylating Beclin-1 and activating VPS34 lipid kinase" PMID : 23685627  KIAA0226 [1,max] ; negative UVRAG [1,max] ; positive "The Beclin 1-VPS34 complex--at the crossroads of autophagy and beyond" PMID : 20356743  Rab5 [1,max] ; positive "Maturation of autophagosomes and endosomes: A key role for Rab7" PM
- Rab7: symbol RAB7A; levels 0-1. RAB7A   UVRAG [1,max] ; positive "The Beclin 1-VPS34 complex--at the crossroads of autophagy and beyond" PMID : 20356743  Mon1_Ccz1_C [1,max] ; positive Fact : Mon1_Ccz1_C activate a GEF (VPS39 ?) of Rab7 and displaces Rabex5, thus inactivating Rab5. It also controls the localisation of Rab7 on the late endosomes (and autophagosomes ?). "Maturation of autophagosomes and endosomes: A key role for Rab7" PMID : 23220125
- UVRAG_Free: symbol UVRAG; levels 0-1. UVRAG  PIK3C3 [1,max] ; positive Fact : UVRAG interacts with PIK3C3 on the autophagosome membrane "Maturation of autophagosomes and endosomes: A key role for Rab7" PMID : 23220125
- PI3P: levels 0-1. VSP34 [1,max] ; positive Fact : VPS34 produces PI3P specifically for the elongation of the autophagosome when in complexe with activated Beclin-1 and Atg14L Organism : Mouse Embrionic Fibroblast; C. Elegans Confidence : 8/10 "ULK1 induces autophagy by phosphorylating Beclin-1 and activating VPS34 lipid kinase" PMID : 23685627
- LC3-II: symbol MAP1LC3A_II; levels 0-1. MAP1LC3A   LC3-I [1,max] ; positive Atg3 [1,max] ; positive Fact : Once LC3-1 is recruited to the PAS thanks to its interaction with Atg3, LC3-1 is lipidated (due to the high concentration of PE at the PAS). This lipidation is critical for the elongation of the forming phagophore.  "Dynamics and diversity in autophagy mechanisms: lessons from yeast" PMID : 19491929 "Biology and trafficking of ATG9 and ATG16L1, two proteins that regulate autophagosome formation" PMID : 23669359  PKA [1,max] ; negative Fact : PKA phosphorilate LC3 on Ser 12, preventing its lipidation. Organism : SH-SY5Y (mammal)
- Atg3: symbol ATG3; levels 0-1. ATG3  Atg7 [1,max] ; positive Atg16L_Atg5_Atg12 [1,max] ; positive Fact : Atg3 is bound to LC3-I thanks to Atg7. Then it interacts with Atg12 from the Atg5/Atg12Atg/16L complexe, hence it is dragged along with this complexe and recruit LC3-I to the PAS. "Biology and trafficking of ATG9 and ATG16L1, two proteins that regulate autophagosome formation" PMID : 23669359
- S6K: symbol RPS6KB1; levels 0-1. RPS6KB1   mTor_C [1,max] ; positive "The PTEN-PI3K pathway: of feedbacks and cross-talks" PMID : 18794886
- IRS1: levels 0-1. IRS1   S6K [1,max] ; negative "The PTEN-PI3K pathway: of feedbacks and cross-talks" PMID : 18794886  Insuline [1,max] ; positive Fact : IRS1 is activated by binding of insuline to its receptor "RAS Interaction with PI3K: More Than Just Another Effector Pathway" PMID : 21779497
- PTEN: levels 0-1. PTEN  ROCK [1,max] ; positive NEDD4-1 [1,max] ; negative "The PTEN–PI3K pathway of feedbacks and cross-talks" PMID : 18794886  p53_nuc [1,max] ; positive Fact : PTEN transcription upregulated by p53 "Regulation of autophagy by stress-responsive transcription factors" PMID : 23726895
- Autophago_synthesis: symbol Atphgo_form; levels 0-1. PI3P [1,max] ; positive "The Beclin 1-VPS34 complex--at the crossroads of autophagy and beyond" PMID : 20356743 LC3-II [1,max] ; positive "Dynamics and diversity in autophagy mechanisms: lessons from yeast" PMID : 19491929
- Autophagosome_maturation: symbol Atphgo_mat; levels 0-1. Rubicon [1,max] ; negative Rab7 [1,max] ; positive "The Beclin 1-VPS34 complex--at the crossroads of autophagy and beyond" PMID : 20356743
- Rheb: symbol RHEB; levels 0-1. RHEB   Akt [1,max] ; negative TSC2_C [1,max] ; negative "The PTEN-PI3K pathway: of feedbacks and cross-talks" PMID : 18794886
- FKBP38: symbol FKBP8; levels 0-1. FKBP8   Rheb [1,max] ; negative "The PTEN-PI3K pathway: of feedbacks and cross-talks" PMID : 18794886
- PP2A: symbol PPP2R; levels 0-1. PPP2R*  FOXO [1,max] ; positive Fact : direct inhibition by FOXO members "The PTEN–PI3K pathway of feedbacks and cross-talks" PMID : 18794886
- PDGFRA_and_B: symbol PDGFRA; levels 0-1. PDGFRA; PDGFRB   mTor_C [1,max] ; negative Fact: Transcriptionnal regulation "The PTEN–PI3K pathway of feedbacks and cross-talks" PMID : 18794886
- eIF4E: symbol EIF4E; levels 0-1. EIF4E   4EBP1 [1,max] ; negative "The PTEN–PI3K pathway of feedbacks and cross-talks" PMID : 18794886
- RhoA: symbol RHOA; levels 0-1. RHOA   PI3K_C1 [1,max] ; negative "The PTEN–PI3K pathway of feedbacks and cross-talks" PMID : 18794886
- ROCK: levels 0-1. ROCK*  RhoA [1,max] ; positive "The PTEN–PI3K pathway of feedbacks and cross-talks" PMID : 18794886
- NEDD4-1: symbol NEDD4; levels 0-1. NEDD4   PI3K_C1 [1,max] ; positive "The PTEN–PI3K pathway of feedbacks and cross-talks" PMID : 18794886
- 4E-BP1: symbol EIF4EBP1; levels 0-1. EIF4EBP1  mTor_C1 [1,max] ; positive "The PTEN–PI3K pathway of feedbacks and cross-talks" PMID : 18794886
- TRAF6: levels 0-1. TRAF6   AMBRA1 [1,max] ; positive Fact : AMBRA1 (when in complexe with Ulk1) interact with TRAF6, allowing Ulk1 ubiquitinilation on Lys 63 by TRAF6.  Organism : HEK293; MEF Confidence : 8/10 "mTOR inhibits autophagy by controlling ULK1 ubiquitylation, self-association and function through AMBRA1 and TRAF6" PMID : 23524951 "mTOR, AMBRA1, and autophagy : An intricate relationship" PMID : 23907135  A20 [1,max] ; negative Fact : A20 deubiquitinilated TRAF6, hence inhibiting it. Organism : HEK293; RAW 264.7 Confidence : 8/10 "TRAF6 and A20 regulate lysine 63-linked ubiquitination of Beclin-1 to con
- TFEB: levels 0-1. TFEB   mTor_C [1,max] ; negative "mTOR, AMBRA1, and autophagy : An intricate relationship" PMID : 23907135  MAP3K [1,max] ; negative Fact : Phosphorilation on S142 by MAP3K prevent TFEB from going into the nucleus "A Non-canonical MEK_ERK Signaling Pathway Regulates Autophagy via Regulating Beclin 1" PMID : 19520853
- cMyc: symbol MYC; levels 0-1. MYC  AMBRA1 [1,max] ; negative Fact : This is an indirect inhibition. AMBRA1 activate the specific dephosphorilation (inactivation) of cMyc by activating PP2A (a phosphatase, wich is specifically directed toward cMyc when activated by AMBRA1). Organism : HEK293; MEF Confidence : 6.5/10 "AMBRA1 links autophagy to cell proliferation and tumorigenesis by promoting c-Myc dephosphorylation and degradation" PMID : 25438055   GSK3A [1,max] ; negative MAP3K [1,max] ; positive http://arn.elte.hu/protein/P01106
- Mon1_Ccz1_C: symbol MON1A; levels 0-1. MON1A; CCZ1   PI3P [1,max] ; positive Fact : Hypothetically, MON1A binds to endosomes that have high PI3P concentration, allowing the Rab5/Rab7 transition by froming a complexe with Ccz1. "Maturation of autophagosomes and endosomes: A key role for Rab7" PMID : 23220125
- Atg16L_Atg5_Atg12: levels 0-1. PI3P [1,max] ; positive Fact : The formation of the Atg5/Atg12/Atg16L complexe (2:2:2 stochiometry) allow revealing the membrane interacting region of Atg5. Also, this complexe seems to be attracted to the PI3P produced by the VSP34 at the PAS. "Biology and trafficking of ATG9 and ATG16L1, two proteins that regulate autophagosome formation" PMID : 23669359  IKBKB [1,max] ; positive Fact : transactivation of ATG5 stimulated by IKBKB (indepedant of RELA) "Regulation of autophagy by stress-responsive transcription factors" PMID : 23726895  FOXO [1,max] ; positive Fact : Transcription activation o
- NFκB: symbol NFkappaB; levels 0-1. I_kappa_B [1,max] ; negative "KrasG12D-Induced IKK2_β_NF-κB Activation by IL-1α and p62 Feedforward Loops Is Required for Development of Pancreatic Ductal Adenocarcinoma" PMID : 22264792
- IKBKB: levels 0-1. [CORRECTED 2026-09: added TNF_R_or_DR as an alternative activator - TNFR/death-receptor engagement activates IKK independently of the autophagy TRAF6 branch (Micheau & Tschopp 2003).] IKBKB   TRAF6 [1,max] ; positive "KrasG12D-Induced IKK2_β_NF-κB Activation by IL-1α and p62 Feedforward Loops Is Required for Development of Pancreatic Ductal Adenocarcinoma" PMID : 22264792
- IκB: symbol NFKBIA; levels 0-1. IKK2 [1,max] ; negative "KrasG12D-Induced IKK2_β_NF-κB Activation by IL-1α and p62 Feedforward Loops Is Required for Development of Pancreatic Ductal Adenocarcinoma" PMID : 22264792
- Autop_digestion: levels 0-1
- pRB: levels 0-1. p21 [1,max] ; positive Fact : p21 inhibit the cyclin dependent kinase that inhibit pRB "p53 and autophagy in cancer: guardian of the genome meets guardian of the proteome" PMID : 21112207
- Cell_cycle: levels 0-1. pRB [1,max] ; negative Fact : As long as pRB is active, the cell cycle is reversibly stopped. "p53 and autophagy in cancer: guardian of the genome meets guardian of the proteome" PMID : 21112207
- Bax: symbol BAX; levels 0-1. NFkappaB [1,max] ; negative Fact : downregulation of transcription by NFkappaB "Regulation of autophagy by stress-responsive transcription factors" PMID : 23726895  BCL2 [1,max] ; negative Fact : BCL2 prevent the pro-apoptotic activity of other Bcl-2 like proteins (BAX and BAK) "Apoptosis Regulation at the Mitochondrial Outer Membrane" PMID: 24453042  BCL2L11 [1,max] ; positive Fact : Simple depletion of BCL-2 isn't enough to induce MOMP. BAX must also be activated by Bim or Bid in order to trigger MOMP. BID [1,max] ; positive Fact : BID is cleaved by caspase 8, and its cleaved form can activa
- Puma: symbol BBC3; levels 0-1. Atphgo_mat [1,max] ; negative Fact : When autophagy increase, BBC3 level decrease "Autophagy controls the kinetics and extent of mitochondrial apoptosis by regulating PUMA levels" PMID: 24685133  mRNA_BBC3 [1,max] ; positive "Sp1 is involved in H2O2-induced PUMA gene expression and apoptosis in colorectal cancer cells" PMID: 18811981 "Sp1 and p73 activate PUMA following serum starvation" PMID: 18579560
- Mitoch permeability: symbol MOMP; levels 0-1. Bax [1,max] ; positive "Apoptosis Regulation at the Mitochondrial Outer Membrane" PMID : 24453042 "BH3-only proteins: a 20-year stock-take" PMID: 25565426  cMyc [1,max] ; positive Fact : cMyc seems to induce the release of Cyt_c through MOMP in a Bid dependent manner. "Self-consumption: the interplay of autophagy and apoptosis" PMID : 24401948  PARKIN [1,max] ; negative VPS34 [1,max] ; negative Ulk_C [1,max] ; negative LC3-II [1,max] ; negative Fact : PARKIN target the defective mitochondry for mitophagy, hence removing it for the cytoplasm. "Self-consumption: the interplay of autophagy and ap